Reaction: perillyl-coenzyme A (MNXM736862) + H2O (WATER) = 2-hydroxy-4-isopropenylcyclohexane-1-carbonyl-CoA (MNXM739343)
Mass and charge balanced.
Compounds:
- perillyl-coenzyme A (MNXM736862; chebi:37002), C31H48N7O17P3S, charge 0, SMILES C=C(C)C1CC=C(C(=O)SCCNC(=O)CCNC(=O)[C@H](O)C(C)(C)COP(=O)(O)OP(=O)(O)OC[C@H]2O[C@@H](N3C=NC4=C3N=CN=C4N)[C@H](O)[C@@H]2OP(=O)(O)O)CC1
- H2O (WATER; mnx:WATER), H2O, charge 0, SMILES [H]O[H]
- 2-hydroxy-4-isopropenylcyclohexane-1-carbonyl-CoA (MNXM739343; chebi:29473), C31H50N7O18P3S, charge 0, SMILES C=C(C)C1CCC(C(=O)SCCNC(=O)CCNC(=O)[C@H](O)C(C)(C)COP(=O)(O)OP(=O)(O)OC[C@H]2O[C@@H](N3C=NC4=C3N=CN=C4N)[C@H](O)[C@@H]2OP(=O)(O)O)C(O)C1

The same reaction in each source database:
- KEGG: Perillyl-CoA + H2O <=> 2-Hydroxy-4-isopropenylcyclohexane-1-carboxyl-CoA
- MetaCyc: perillyl-CoA + H2O => 2-hydroxy-4-isopropenylcyclohexane-1-carboxyl-CoA
- ModelSEED: H2O + Perillyl-CoA = 2-Hydroxy-4-isopropenylcyclohexane-1-carboxyl-CoA

Names: 2-hydroxy-4-isopropenylcyclohexane-1-carboxyl-CoA hydro-lyase; perillyl-CoA hydratase; R06369
EC numbers: 4.2.1; 4.2.1.-
Source identifiers: KEGG R06369, MetaCyc RXN-20142, ModelSEED rxn04237
MetaNetX MNXR110186
